3-O-{alpha-L-Rha-(1->3)-[beta-D-Gal-(1->2)]-beta-D-GlcA}-quillaic acid alpha-L-Rha-(1->2)-beta-D-Fuc ester + UDP-alpha-D-xylose = 3-O-{alpha-L-Rha-(1->3)-[beta-D-Gal-(1->2)]-beta-D-GlcA}-quillaic acid beta-D-Xyl-(1->4)-alpha-L-Rha-(1->2)-beta-D-Fuc ester + UDP + H(+)
Rhea reaction RHEA:85115

Left side:
- 3-O-{alpha-L-Rha-(1->3)-[beta-D-Gal-(1->2)]-beta-D-GlcA}-quillaic acid alpha-L-Rha-(1->2)-beta-D-Fuc ester [3-O-{α-L-Rha-(1→3)-[β-D-Gal-(1→2)]-β-D-GlcA}-quillaic acid α-L-Rha-(1→2)-β-D-Fuc ester(1−)]: CHEBI:234180; formula C60H93O28, charge -1; SMILES C[C@@H]1O[C@@H](O[C@H]2[C@H](OC(=O)[C@]34CCC(C)(C)C[C@H]3C3=CC[C@@H]5[C@@]6(C)CC[C@H](O[C@@H]7O[C@H](C(=O)[O-])[C@@H](O)[C@H](O[C@@H]8O[C@@H](C)[C@H](O)[C@@H](O)[C@H]8O)[C@H]7O[C@@H]7O[C@H](CO)[C@H](O)[C@H](O)[C@H]7O)[C@@](C)(C=O)[C@@H]6CC[C@@]5(C)[C@]3(C)C[C@H]4O)O[C@H](C)[C@H](O)[C@@H]2O)[C@H](O)[C@H](O)[C@H]1O
- UDP-alpha-D-xylose [UDP-α-D-xylose(2−)]: CHEBI:57632; formula C14H20N2O16P2, charge -2; SMILES O=c1ccn([C@@H]2O[C@H](COP(=O)([O-])OP(=O)([O-])O[C@H]3OC[C@@H](O)[C@H](O)[C@H]3O)[C@@H](O)[C@H]2O)c(=O)[nH]1
Right side:
- 3-O-{alpha-L-Rha-(1->3)-[beta-D-Gal-(1->2)]-beta-D-GlcA}-quillaic acid beta-D-Xyl-(1->4)-alpha-L-Rha-(1->2)-beta-D-Fuc ester [3-O-{α-L-Rha-(1→3)-[β-D-Gal-(1→2)]-β-D-GlcA}-quillaic acid β-D-Xyl-(1→4)-α-L-Rha-(1→2)-β-D-Fuc ester(1−)]: CHEBI:234179; formula C65H101O32, charge -1; SMILES C[C@@H]1O[C@@H](O[C@H]2[C@H](O)[C@@H](C(=O)[O-])O[C@@H](O[C@H]3CC[C@]4(C)[C@H]5CC=C6[C@@H]7CC(C)(C)CC[C@]7(C(=O)O[C@@H]7O[C@H](C)[C@H](O)[C@H](O)[C@H]7O[C@@H]7O[C@@H](C)[C@H](O[C@@H]8OC[C@@H](O)[C@H](O)[C@H]8O)[C@@H](O)[C@H]7O)[C@H](O)C[C@@]6(C)[C@]5(C)CC[C@H]4[C@]3(C)C=O)[C@@H]2O[C@@H]2O[C@H](CO)[C@H](O)[C@H](O)[C@H]2O)[C@H](O)[C@H](O)[C@H]1O
- UDP [UDP(3−)]: CHEBI:58223; formula C9H11N2O12P2, charge -3; SMILES O=c1ccn([C@@H]2O[C@H](COP(=O)([O-])OP(=O)([O-])[O-])[C@@H](O)[C@H]2O)c(=O)[nH]1
- H(+) [hydron]: CHEBI:15378; formula H, charge 1; SMILES [H+]
Reaction SMILES (left to right): [H][C@]12CC=C3[C@]4([H])CC(C)(C)CC[C@]4(C(=O)O[C@@H]4O[C@H](C)[C@H](O)[C@H](O)[C@H]4O[C@@H]4O[C@@H](C)[C@H](O)[C@@H](O)[C@H]4O)[C@H](O)C[C@@]3(C)[C@]1(C)CC[C@]1([H])[C@]2(C)CC[C@H](O[C@@H]2O[C@H](C(=O)[O-])[C@@H](O)[C@H](O[C@@H]3O[C@@H](C)[C@H](O)[C@@H](O)[C@H]3O)[C@H]2O[C@@H]2O[C@H](CO)[C@H](O)[C@H](O)[C@H]2O)[C@@]1(C)C=O.O=C1C=CN([C@@H]2O[C@H](COP(=O)([O-])OP(=O)([O-])O[C@H]3OC[C@@H](O)[C@H](O)[C@H]3O)[C@@H](O)[C@H]2O)C(=O)N1>>[H][C@]12CC=C3[C@]4([H])CC(C)(C)CC[C@]4(C(=O)O[C@@H]4O[C@H](C)[C@H](O)[C@H](O)[C@H]4O[C@@H]4O[C@@H](C)[C@H](O[C@@H]5OC[C@@H](O)[C@H](O)[C@H]5O)[C@@H](O)[C@H]4O)[C@H](O)C[C@@]3(C)[C@]1(C)CC[C@]1([H])[C@]2(C)CC[C@H](O[C@@H]2O[C@H](C(=O)[O-])[C@@H](O)[C@H](O[C@@H]3O[C@@H](C)[C@H](O)[C@@H](O)[C@H]3O)[C@H]2O[C@@H]2O[C@H](CO)[C@H](O)[C@H](O)[C@H]2O)[C@@]1(C)C=O.O=C1C=CN([C@@H]2O[C@H](COP(=O)([O-])OP(=O)([O-])[O-])[C@@H](O)[C@H]2O)C(=O)N1.[H+]
Status: approved, chemically balanced.

Literature: PMID:36952412
